NFIC
Organism: Homo sapiens
Identifier: P08651
Protein name: Nuclear factor 1 C-type

Regulation collected from pathway and interaction resources:
1. NFIB (Nuclear factor 1 B-type) inhibits NFIC [HINT, HPRD, IntAct, SIGNOR, SPIKE; PMID 25258084, 33961781, 9099724, 16189514]
2. ATR (Serine/threonine-protein kinase ATR) acts on NFIC [SPIKE; PMID 17478428]
3. SMURF1 (E3 ubiquitin-protein ligase SMURF1) inhibits NFIC [SIGNOR; PMID 22195013]
4. AR (Androgen receptor) regulates transcription of NFIC [HTRIdb; PMID 20610535]
5. NR1I2 (Nuclear receptor subfamily 1 group I member 2) induces transcription of NFIC [HTRI, HTRIdb, DoRothEA confidence D; PMID 19129222]
6. PRDM14 (PR domain zinc finger protein 14) regulates transcription of NFIC [PAZAR, ReMap, DoRothEA confidence B; PMID 20953172]
7. Transcription factors without a cited paper, each regulates transcription of NFIC: TP53 [ReMap, RegNetwork, TRED, DoRothEA confidence B]
8. Binding partners, no direction known: LLPH [HPRD, SPIKE; PMID 16189514, 17145710]; RFX1 [HPRD, SPIKE; PMID 12624117]; TH [HINT, HuRI; PMID 33961781]; TKTL2 [HPRD, SPIKE; PMID 16189514, 17145710]; TPD52L3 [HPRD, SPIKE; PMID 16189514, 17145710]; ZCCHC14 [HPRD, SPIKE; PMID 16189514]; ZKSCAN7 [HPRD, SPIKE; PMID 16189514]

Intercellular roles and location: intracellular